Pathway: AMP biosynthesis via salvage pathway
Organism: Vibrio atlanticus (strain LGP32) (Vibrio splendidus (strain Mel32))

Class: Purine metabolism

Sub-pathway: AMP from ADP
Step 1 of 1: Adenylate kinase, gene adk (VS_2268), UniProt B7VII5, EC 2.7.4.3
  AMP + ATP = 2 ADP [RHEA:12973]
  Location: Cytoplasm
  Evidence for the pathway: by sequence model

Sub-pathway: AMP from adenine
Step 1 of 1: Adenine phosphoribosyltransferase, gene apt (VS_0914), UniProt B7VL95, EC 2.4.2.7
  AMP + diphosphate = 5-phospho-alpha-D-ribose 1-diphosphate + adenine [RHEA:16609]
  Location: Cytoplasm
  Evidence for the pathway: by sequence model
